(E)-hept-2-enal (cpd38486) in ModelSEED biochemistry

formula C7H12O, charge 0; SMILES CCCC/C=C/C=O; InChIKey NDFKTBCGKNOHPJ-AATRIKPKSA-N

Synonyms: (2E)-hept-2-enal; (2E)-heptenal; (E)-2-hepten-1-al; 2-trans-heptenal; 3-butylacrolein; trans-2-heptenal; beta-butylacrolein; hept-(E)-2-enal

MetaCyc CPD-22548; ChEBI 143912

Consumed in:
- H2O + NADP + (E)-hept-2-enal => NADPH + 2 H+ + (E)-hept-2-enoate (rxn54919)
- H2O + NAD + (E)-hept-2-enal => NADH + 2 H+ + (E)-hept-2-enoate (rxn56274)